Protein lipoylation via endogenous pathway in Caulobacter vibrioides (strain ATCC 19089 / CIP 103742 / CB 15) (Caulobacter crescentus)

Class: Protein modification

Sub-pathway: protein N(6)-(lipoyl)lysine from octanoyl-[acyl-carrier-protein]
Step 1 of 2: Octanoyltransferase, gene lipB (CC_2176), UniProt Q9A6B8, EC 2.3.1.181
  octanoyl-[ACP] + L-lysyl-[protein] = N(6)-octanoyl-L-lysyl-[protein] + holo-[ACP] + H(+) [RHEA:17665]
  Location: Cytoplasm
  Evidence for the pathway: by sequence model
Step 2 of 2: Lipoyl synthase, gene lipA (CC_1735), UniProt Q9A7I8, EC 2.8.1.8
  [[Fe-S] cluster scaffold protein carrying a second [4Fe-4S](2+) cluster] + N(6)-octanoyl-L-lysyl-[protein] + 2 oxidized [2Fe-2S]-[ferredoxin] + 2 S-adenosyl-L-methionine + 4 H(+) = [[Fe-S] cluster scaffold protein] + N(6)-[(R)-dihydrolipoyl]-L-lysyl-[protein] + 4 Fe(3+) + 2 hydrogen sulfide + 2 5'-deoxyadenosine + 2 L-methionine + 2 reduced [2Fe-2S]-[ferredoxin] [RHEA:16585]
  Cofactors: [4Fe-4S] cluster
  Location: Cytoplasm
  Evidence for the pathway: by sequence model
